Alprazolam Drug Metabolism Action Pathway (PW144529)

Organism: Homo sapiens
Category: Drug Action

Compounds and other labels in the diagram
Alprazolam